# Retinal protein
Organism: Homo sapiens
Source: UniProt keyword, keyword

Members (11):
OPN1LW, OPN1MW, OPN1MW2, OPN1MW3, OPN1SW, OPN3, OPN4, OPN5, RGR, RHO, RRH